Arsenic (part 2 of 8)
Mus musculus, Comparative Toxicogenomics Database, MeSH D001151

- Minocycline affects the reaction [[sodium arsenite results in increased abundance of Arsenic] which results in increased expression of CD68 protein] (PMID 35351628)
- Minocycline inhibits the reaction [[sodium arsenite results in increased abundance of Arsenic] which results in increased expression of CD68 mRNA] (PMID 35351628)
- [sodium arsenite results in increased abundance of Arsenic] which results in increased expression of CD68 mRNA (PMID 35351628)
- [sodium arsenite results in increased abundance of Arsenic] which results in increased expression of CD68 protein (PMID 35351628, 35777461)
- [sodium arsenite results in increased abundance of Arsenic] inhibits the reaction [Lipopolysaccharides results in increased expression of CD80 mRNA] (PMID 33049506)
- [sodium arsenite results in increased abundance of Arsenic] inhibits the reaction [Lipopolysaccharides results in increased expression of CD80 protein] (PMID 33049506)
- [sodium arsenite results in increased abundance of Arsenic] which results in decreased expression of CD80 mRNA (PMID 33049506)
- [sodium arsenite results in increased abundance of Arsenic] which results in increased expression of CD80 mRNA (PMID 30889423)
- [sodium arsenite results in increased abundance of Arsenic] which results in decreased expression of CD81 mRNA (PMID 35378173, 38310360)
- [sodium arsenite results in increased abundance of Arsenic] inhibits the reaction [Lipopolysaccharides results in increased expression of CD83 mRNA] (PMID 33049506)
- [sodium arsenite results in increased abundance of Arsenic] inhibits the reaction [Lipopolysaccharides results in increased expression of CD83 protein] (PMID 33049506)
- [sodium arsenite results in increased abundance of Arsenic] which results in decreased expression of CD83 mRNA (PMID 33049506)
- [sodium arsenite results in increased abundance of Arsenic] inhibits the reaction [Lipopolysaccharides results in increased expression of CD86 mRNA] (PMID 33049506)
- [sodium arsenite results in increased abundance of Arsenic] inhibits the reaction [Lipopolysaccharides results in increased expression of CD86 protein] (PMID 33049506)
- [sodium arsenite results in increased abundance of Arsenic] which results in increased expression of CD86 mRNA (PMID 30889423, 35777461)
- Curcumin inhibits the reaction [[sodium arsenite results in increased abundance of Arsenic] which results in increased expression of CD8A protein] (PMID 39750044)
- [sodium arsenite results in increased abundance of Arsenic] which results in increased expression of CD8A protein (PMID 39750044)
- SUZ12 protein promotes the reaction [Arsenic results in decreased expression of CDKN2A mRNA] (PMID 22843710)
- SUZ12 protein promotes the reaction [Arsenic results in decreased expression of CDKN2A protein] (PMID 22843710)
- [sodium arsenite results in increased abundance of Arsenic] which results in decreased secretion of CEP162 protein (PMID 37527016)
- FTO protein inhibits the reaction [Arsenic results in increased expression of CES1G mRNA] (PMID 38723480)
- FTO protein inhibits the reaction [Arsenic results in decreased expression of CKM mRNA] (PMID 38723480)
- ferulic acid inhibits the reaction [[sodium arsenite results in increased abundance of Arsenic] which results in decreased expression of CLDN1 protein] (PMID 38881217)
- [sodium arsenite results in increased abundance of Arsenic] which results in decreased expression of CLDN1 protein (PMID 38881217)
- Curcumin inhibits the reaction [[sodium arsenite results in increased abundance of Arsenic] which results in decreased expression of CLDN5 protein] (PMID 39750044)
- [sodium arsenite results in increased abundance of Arsenic] which results in decreased expression of CLDN5 protein (PMID 39750044)
- FTO protein inhibits the reaction [Arsenic results in increased expression of COL12A1 mRNA] (PMID 38723480)
- [Arsenic co-treated with Fluorides] results in decreased expression of COX2 protein (PMID 38676876)
- [sodium arsenite results in increased abundance of Arsenic] which results in decreased expression of COX8B mRNA (PMID 32045263)
- [sodium arsenite results in increased abundance of Arsenic] which results in decreased expression of CPT1A mRNA (PMID 32045263)
- [sodium arsenite results in increased abundance of Arsenic] which results in decreased expression of CPT1B protein (PMID 32045263)
- Metformin inhibits the reaction [[sodium arsenate results in increased abundance of Arsenic] which results in increased expression of CPT2 mRNA] (PMID 37759824)
- Resveratrol inhibits the reaction [[sodium arsenate results in increased abundance of Arsenic] which results in increased expression of CPT2 mRNA] (PMID 37759824)
- [sodium arsenate results in increased abundance of Arsenic] which results in increased expression of CPT2 mRNA (PMID 37759824)
- [Arsenic inhibits the reaction [EZH2 protein binds to TNF promoter]] promotes the reaction [[CREBBP protein binds to TNF promoter] which results in increased expression of TNF protein] (PMID 39098089)
- Metformin inhibits the reaction [[sodium arsenate results in increased abundance of Arsenic] which results in increased expression of CROT mRNA] (PMID 37759824)
- Resveratrol inhibits the reaction [[sodium arsenate results in increased abundance of Arsenic] which results in increased expression of CROT mRNA] (PMID 37759824)
- [sodium arsenate results in increased abundance of Arsenic] which results in increased expression of CROT mRNA (PMID 37759824)
- Metformin inhibits the reaction [[sodium arsenate results in increased abundance of Arsenic] which results in increased expression of CRP protein] (PMID 37759824)
- Resveratrol inhibits the reaction [[sodium arsenate results in increased abundance of Arsenic] which results in increased expression of CRP protein] (PMID 37759824)
- [sodium arsenate results in increased abundance of Arsenic] which results in increased expression of CRP protein (PMID 37759824)
- GW 4064 inhibits the reaction [Arsenic results in decreased expression of CSE1L protein] (PMID 37888683)
- [sodium arsenite results in increased abundance of Arsenic] which results in increased expression of CSF1R mRNA (PMID 35777461)
- [[lead acetate results in increased abundance of Lead] co-treated with [sodium arsenite results in increased abundance of Arsenic]] results in increased expression of CTH mRNA (PMID 38157908)
- [[lead acetate results in increased abundance of Lead] co-treated with [sodium arsenite results in increased abundance of Arsenic]] results in increased expression of CTH protein (PMID 38157908)
- bafilomycin A inhibits the reaction [Arsenic results in increased activity of CTSB protein] (PMID 36117518)
- Chloroquine promotes the reaction [Arsenic results in increased activity of CTSB protein] (PMID 36117518)
- [sodium arsenite results in increased abundance of Arsenic] which results in decreased secretion of CX3CL1 protein (PMID 37527016)
- [sodium arsenite results in increased abundance of Arsenic] which results in decreased expression of CXCR6 mRNA (PMID 32045263)
- Arsenic inhibits the reaction [Benzo(a)pyrene results in increased activity of CYP1A1 protein] (PMID 15337587)
- Arsenic inhibits the reaction [beta-Naphthoflavone results in increased activity of CYP1A1 protein] (PMID 15337587)
- Arsenic inhibits the reaction [Methylcholanthrene results in increased activity of CYP1A1 protein] (PMID 15337587)
- Arsenic inhibits the reaction [Tetrachlorodibenzodioxin results in increased activity of CYP1A1 protein] (PMID 15337587)
- Arsenic promotes the reaction [Benzo(a)pyrene results in increased expression of CYP1A1 mRNA] (PMID 15337587)
- Arsenic promotes the reaction [Benzo(a)pyrene results in increased expression of CYP1A1 protein] (PMID 15337587)
- Arsenic promotes the reaction [beta-Naphthoflavone results in increased expression of CYP1A1 mRNA] (PMID 15337587)
- Arsenic promotes the reaction [beta-Naphthoflavone results in increased expression of CYP1A1 protein] (PMID 15337587)
- Arsenic promotes the reaction [Methylcholanthrene results in increased expression of CYP1A1 mRNA] (PMID 15337587)
- Arsenic promotes the reaction [Methylcholanthrene results in increased expression of CYP1A1 protein] (PMID 15337587)
- Arsenic promotes the reaction [Tetrachlorodibenzodioxin results in increased expression of CYP1A1 mRNA] (PMID 15337587)
- Arsenic promotes the reaction [Tetrachlorodibenzodioxin results in increased expression of CYP1A1 protein] (PMID 15337587)
- [Cadmium co-treated with Arsenic co-treated with Mercury co-treated with Diclofenac co-treated with flumequine] results in decreased expression of CYP27A1 mRNA (PMID 38945390)
- [Sodium Selenite co-treated with Cadmium co-treated with Arsenic co-treated with Mercury co-treated with Diclofenac co-treated with flumequine] results in decreased expression of CYP27A1 mRNA (PMID 38945390)
- [sodium arsenite results in increased abundance of Arsenic] which results in decreased expression of CYP2B10 mRNA (PMID 32045263)
- [sodium arsenite results in increased abundance of Arsenic] which results in decreased expression of CYP51 mRNA (PMID 32045263)
- [Cadmium co-treated with Arsenic co-treated with Mercury co-treated with Diclofenac co-treated with flumequine] results in decreased expression of CYP7A1 mRNA (PMID 38945390)
- Sodium Selenite inhibits the reaction [[Cadmium co-treated with Arsenic co-treated with Mercury co-treated with Diclofenac co-treated with flumequine] results in decreased expression of CYP7A1 mRNA] (PMID 38945390)
- GW 4064 inhibits the reaction [Arsenic results in decreased expression of CYP7B1 protein] (PMID 37888683)
- [[lead acetate results in increased abundance of Lead] co-treated with [sodium arsenite results in increased abundance of Arsenic]] results in decreased expression of DHCR7 mRNA (PMID 38157908)
- [[lead acetate results in increased abundance of Lead] co-treated with [sodium arsenite results in increased abundance of Arsenic]] results in decreased expression of DHCR7 protein (PMID 38157908)
- [sodium arsenite results in increased abundance of Arsenic] which results in decreased expression of DHRS9 mRNA (PMID 32045263)
- Glutathione inhibits the reaction [[sodium arsenite results in increased abundance of Arsenic] which results in increased expression of DIABLO mRNA] (PMID 36689145)
- Glutathione inhibits the reaction [[sodium arsenite results in increased abundance of Arsenic] which results in increased expression of DIABLO protein] (PMID 36689145)
- [sodium arsenite results in increased abundance of Arsenic] which results in increased expression of DIABLO mRNA (PMID 36689145)
- [sodium arsenite results in increased abundance of Arsenic] which results in increased expression of DIABLO protein (PMID 36689145)
- Minocycline affects the reaction [[sodium arsenite results in increased abundance of Arsenic] which results in decreased expression of DLG4 protein] (PMID 35351628)
- [sodium arsenite results in increased abundance of Arsenic] which results in decreased expression of DLG4 protein (PMID 35351628, 35777461)
- arginyl-2,'6'-dimethyltyrosyl-lysyl-phenylalaninamide inhibits the reaction [[Arsenic results in increased expression of NOTCH1 protein] which results in increased expression of DLL4 protein] (PMID 32647881)
- [Arsenic results in increased expression of NOTCH1 protein] which results in increased expression of DLL4 protein (PMID 32647881)
- [sodium arsenite results in increased abundance of Arsenic] which results in decreased expression of DNMT1 protein (PMID 34952004)
- Arsenic promotes the reaction [DNMT3A protein binds to MYOG promoter] (PMID 22426358)
- [sodium arsenite results in increased abundance of Arsenic] which results in decreased expression of DNMT3L mRNA (PMID 32045263)
- [[lead acetate results in increased abundance of Lead] co-treated with [sodium arsenite results in increased abundance of Arsenic]] results in increased expression of DRD2 protein (PMID 38157908)
- [sodium arsenite results in increased abundance of Arsenic] which results in increased expression of DRD2 mRNA (PMID 38157908)
- [sodium arsenite results in increased abundance of Arsenic] which results in increased expression of DRD2 protein (PMID 38157908)
- salvianolic acid A inhibits the reaction [[sodium arsenite results in increased abundance of Arsenic] which results in increased expression of DUOX1 protein] (PMID 37879473)
- [sodium arsenite results in increased abundance of Arsenic] which results in increased expression of DUOX1 protein (PMID 37879473)
- Arsenic results in increased phosphorylation of and affects the localization of EGFR protein (PMID 32159786)
- RTKI cpd inhibits the reaction [Arsenic affects the localization of EGFR protein] (PMID 32159786)
- [lead acetate results in increased abundance of Lead] promotes the reaction [[sodium arsenite results in increased abundance of Arsenic] which results in decreased expression of EGLN1 mRNA] (PMID 38157908)
- [sodium arsenite results in increased abundance of Arsenic] which results in decreased expression of EGLN1 mRNA (PMID 38157908)
- FTO protein inhibits the reaction [Arsenic results in decreased expression of EGLN3 mRNA] (PMID 38723480)
- [lead acetate results in increased abundance of Lead] promotes the reaction [[sodium arsenite results in increased abundance of Arsenic] which results in decreased expression of EGLN3 mRNA] (PMID 38157908)
- [sodium arsenite results in increased abundance of Arsenic] which results in decreased expression of EGLN3 mRNA (PMID 38157908)
- Arsenic affects the localization of and results in increased expression of EHMT1 protein (PMID 22426358)
- [[lead acetate results in increased abundance of Lead] co-treated with [sodium arsenite results in increased abundance of Arsenic]] results in decreased expression of ENO2 mRNA (PMID 38157908)
- [[lead acetate results in increased abundance of Lead] co-treated with [sodium arsenite results in increased abundance of Arsenic]] results in decreased expression of ENPP1 protein (PMID 38157908)
- salvianolic acid A inhibits the reaction [[sodium arsenite results in increased abundance of Arsenic] which results in increased expression of EPAS1 protein] (PMID 37879473)
- [sodium arsenite results in increased abundance of Arsenic] which results in increased expression of EPAS1 protein (PMID 37879473)
- GW 4064 inhibits the reaction [Arsenic results in decreased expression of EPPK1 protein] (PMID 37888683)
- Arsenic inhibits the reaction [EZH2 protein binds to IGF2R promoter] (PMID 38299738)
- Arsenic inhibits the reaction [EZH2 protein binds to TNF promoter] (PMID 39098089)
- [Arsenic inhibits the reaction [EZH2 protein binds to TNF promoter]] promotes the reaction [[JUN protein binds to TNF promoter] which results in increased expression of TNF protein] (PMID 39098089)
- Arsenic promotes the reaction [EZH2 protein binds to MYOG promoter] (PMID 22426358)
- [Arsenic promotes the reaction [EZH2 protein binds to MYOG promoter]] which results in decreased expression of MYOG mRNA (PMID 22426358)
- [[Arsenic results in decreased expression of IGF1 mRNA] co-treated with [Arsenic affects the localization of and results in increased expression of EZH2 protein]] results in decreased expression of MYOG (PMID 22426358)
- [sodium arsenite results in increased abundance of Arsenic] which results in increased secretion of F5 protein (PMID 37527016)
- [sodium arsenite results in increased abundance of Arsenic] which results in decreased expression of FABP3 mRNA (PMID 32045263)
- GW 4064 inhibits the reaction [Arsenic results in decreased expression of FADS2 protein] (PMID 37888683)
- [sodium arsenite results in increased abundance of Arsenic] which results in decreased secretion of FBN1 protein (PMID 37527016)
- [sodium arsenite results in increased abundance of Arsenic] which results in decreased expression of FBP2 mRNA (PMID 32045263)
- [sodium arsenite results in increased abundance of Arsenic] promotes the reaction [Dietary Fats results in increased expression of FN1 protein] (PMID 31238026)
- [[sodium arsenite results in increased abundance of Arsenic] which co-treated with Dietary Fats] results in increased expression of FN1 mRNA (PMID 31238026)
- [[sodium arsenite results in increased abundance of Arsenic] which co-treated with Dietary Fats] results in increased expression of FN1 protein (PMID 31238026)
- [sodium arsenite results in increased abundance of Arsenic] which results in increased expression of FN1 mRNA (PMID 31238026)
- [sodium arsenite results in increased abundance of Arsenic] which results in increased expression of FN1 protein (PMID 31238026)
- Glutathione affects the reaction [[sodium arsenite results in increased abundance of Arsenic] which affects the expression of FOXA2 mRNA] (PMID 36689145)
- Glutathione affects the reaction [[sodium arsenite results in increased abundance of Arsenic] which affects the expression of FOXA2 protein] (PMID 36689145)
- [sodium arsenite results in increased abundance of Arsenic] which affects the expression of FOXA2 mRNA (PMID 36689145)
- [sodium arsenite results in increased abundance of Arsenic] which affects the expression of FOXA2 protein (PMID 36689145)
- [sodium arsenite results in increased abundance of Arsenic] which results in decreased expression of FOXP3 mRNA (PMID 33148380, 39750044)
- salvianolic acid A inhibits the reaction [[sodium arsenite results in increased abundance of Arsenic] which results in increased expression of FTH1 protein] (PMID 37879473)
- [sodium arsenite results in increased abundance of Arsenic] which results in increased expression of FTH1 protein (PMID 37879473)
- GW 4064 affects the reaction [Arsenic results in decreased expression of FTL1 protein] (PMID 37888683)
- FTO protein inhibits the reaction [Arsenic results in decreased expression of H19 mRNA] (PMID 38723480)
- FTO protein inhibits the reaction [Arsenic results in decreased expression of IGKV6-15 mRNA] (PMID 38723480)
- FTO protein inhibits the reaction [Arsenic results in decreased expression of KLHL41 mRNA] (PMID 38723480)
- FTO protein inhibits the reaction [Arsenic results in decreased expression of MIR142HG mRNA] (PMID 38723480)
- FTO protein inhibits the reaction [Arsenic results in decreased expression of MYBPC2 mRNA] (PMID 38723480)
- FTO protein inhibits the reaction [Arsenic results in decreased expression of MYH1 mRNA] (PMID 38723480)
- FTO protein inhibits the reaction [Arsenic results in decreased expression of MYH8 mRNA] (PMID 38723480)
- FTO protein inhibits the reaction [Arsenic results in decreased expression of MYL1 mRNA] (PMID 38723480)
- FTO protein inhibits the reaction [Arsenic results in decreased expression of MYL3 mRNA] (PMID 38723480)
- FTO protein inhibits the reaction [Arsenic results in decreased expression of MYLPF mRNA] (PMID 38723480)
- FTO protein inhibits the reaction [Arsenic results in decreased expression of MYOZ1 mRNA] (PMID 38723480)
- FTO protein inhibits the reaction [Arsenic results in decreased expression of NEB mRNA] (PMID 38723480)
- FTO protein inhibits the reaction [Arsenic results in decreased expression of NPAS2 mRNA] (PMID 38723480)
- FTO protein inhibits the reaction [Arsenic results in decreased expression of PDE3B mRNA] (PMID 38723480)
- FTO protein inhibits the reaction [Arsenic results in decreased expression of PDK4 mRNA] (PMID 38723480)
- FTO protein inhibits the reaction [Arsenic results in decreased expression of PGAM2 mRNA] (PMID 38723480)
- FTO protein inhibits the reaction [Arsenic results in decreased expression of PLCB1 mRNA] (PMID 38723480)
- FTO protein inhibits the reaction [Arsenic results in decreased expression of PPP1R3A mRNA] (PMID 38723480)
- FTO protein inhibits the reaction [Arsenic results in decreased expression of PTPRD mRNA] (PMID 38723480)
- FTO protein inhibits the reaction [Arsenic results in decreased expression of SBK2 mRNA] (PMID 38723480)
- FTO protein inhibits the reaction [Arsenic results in decreased expression of SFRP2 mRNA] (PMID 38723480)
- FTO protein inhibits the reaction [Arsenic results in decreased expression of SMTNL1 mRNA] (PMID 38723480)
- FTO protein inhibits the reaction [Arsenic results in decreased expression of TGM3 mRNA] (PMID 38723480)
- FTO protein inhibits the reaction [Arsenic results in decreased expression of TNNC2 mRNA] (PMID 38723480)
- FTO protein inhibits the reaction [Arsenic results in decreased expression of TNNT3 mRNA] (PMID 38723480)
- FTO protein inhibits the reaction [Arsenic results in decreased expression of ZBTB16 mRNA] (PMID 38723480)
- FTO protein inhibits the reaction [Arsenic results in increased expression of GCLM protein] (PMID 38723480)
- FTO protein inhibits the reaction [Arsenic results in increased expression of GLIS2 mRNA] (PMID 38723480)
- FTO protein inhibits the reaction [Arsenic results in increased expression of HMOX1 protein] (PMID 38723480)
- FTO protein inhibits the reaction [Arsenic results in increased expression of IER3 mRNA] (PMID 38723480)
- FTO protein inhibits the reaction [Arsenic results in increased expression of KALRN mRNA] (PMID 38723480)
- FTO protein inhibits the reaction [Arsenic results in increased expression of LMO2 mRNA] (PMID 38723480)
- FTO protein inhibits the reaction [Arsenic results in increased expression of LRTM2 mRNA] (PMID 38723480)
- FTO protein inhibits the reaction [Arsenic results in increased expression of MCC mRNA] (PMID 38723480)
- FTO protein inhibits the reaction [Arsenic results in increased expression of MISP3 mRNA] (PMID 38723480)
- FTO protein inhibits the reaction [Arsenic results in increased expression of OGG1 protein] (PMID 38723480)
- FTO protein inhibits the reaction [Arsenic results in increased expression of RAI2 mRNA] (PMID 38723480)
- FTO protein inhibits the reaction [Arsenic results in increased expression of RND1 mRNA] (PMID 38723480)
- FTO protein inhibits the reaction [Arsenic results in increased expression of SCEL mRNA] (PMID 38723480)
- FTO protein inhibits the reaction [Arsenic results in increased expression of SH3RF2 mRNA] (PMID 38723480)
- FTO protein inhibits the reaction [Arsenic results in increased expression of WNT7A mRNA] (PMID 38723480)
- [lead acetate results in increased abundance of Lead] inhibits the reaction [[sodium arsenite results in increased abundance of Arsenic] which results in increased expression of FZD10 mRNA] (PMID 38157908)
- [sodium arsenite results in increased abundance of Arsenic] which results in increased expression of FZD10 mRNA (PMID 38157908)
- [LEPR protein affects the susceptibility to Arsenic] which affects the expression of G6PC1 mRNA (PMID 37131019)
- Metformin inhibits the reaction [[sodium arsenate results in increased abundance of Arsenic] which results in increased expression of G6PC1 mRNA] (PMID 37759824)
- Resveratrol inhibits the reaction [[sodium arsenate results in increased abundance of Arsenic] which results in increased expression of G6PC1 mRNA] (PMID 37759824)
- [sodium arsenate results in increased abundance of Arsenic] which results in increased expression of G6PC1 mRNA (PMID 37759824)
- [sodium arsenite results in increased abundance of Arsenic] which results in decreased expression of G6PC1 protein (PMID 32226249)
- [sodium arsenite results in increased abundance of Arsenic] which results in decreased expression of G6PD protein (PMID 32226249)
- [Cadmium co-treated with Arsenic co-treated with Mercury co-treated with Diclofenac co-treated with flumequine] results in increased activity of G6PD2 protein (PMID 38945390)
- [Sodium Selenite co-treated with Cadmium co-treated with Arsenic co-treated with Mercury co-treated with Diclofenac co-treated with flumequine] results in increased activity of G6PD2 protein (PMID 38945390)
- [Cadmium co-treated with Arsenic co-treated with Mercury co-treated with Diclofenac co-treated with flumequine] results in decreased expression of GAPDH mRNA (PMID 38945390)
- Sodium Selenite promotes the reaction [[Cadmium co-treated with Arsenic co-treated with Mercury co-treated with Diclofenac co-treated with flumequine] results in decreased expression of GAPDH mRNA] (PMID 38945390)
- Arsenic inhibits the reaction [GATA1 protein binds to ZFPM1 protein] (PMID 33149232)
- Curcumin inhibits the reaction [[sodium arsenite results in increased abundance of Arsenic] which results in increased expression of GATA3 mRNA] (PMID 39750044)
- [sodium arsenite results in increased abundance of Arsenic] which results in decreased expression of GATA3 mRNA (PMID 30889423, 33148380)
- [sodium arsenite results in increased abundance of Arsenic] which results in increased expression of GATA3 mRNA (PMID 39750044)
- Metformin inhibits the reaction [[sodium arsenate results in increased abundance of Arsenic] which results in decreased expression of GCK mRNA] (PMID 37759824)
- Resveratrol inhibits the reaction [[sodium arsenate results in increased abundance of Arsenic] which results in decreased expression of GCK mRNA] (PMID 37759824)
- [sodium arsenate results in increased abundance of Arsenic] which results in decreased expression of GCK mRNA (PMID 37759824)
- [sodium arsenite results in increased abundance of Arsenic] which results in decreased activity of GCK protein (PMID 32226249)
- NFE2L2 mRNA affects the reaction [Arsenic results in increased expression of GCLC mRNA] (PMID 23000044)
- NFE2L2 protein affects the reaction [Arsenic results in increased expression of GCLC protein] (PMID 35523338)
- NFE2L2 protein affects the reaction [Arsenic results in increased expression of GCLM protein] (PMID 35523338)
- rhein promotes the reaction [Arsenic results in increased expression of GCLM protein] (PMID 38723480)
- [Arsenic co-treated with Fluorides] results in increased expression of GFAP protein (PMID 38676876)
- [sodium arsenite results in increased abundance of Arsenic] which results in decreased expression of GK mRNA (PMID 32045263)
- [sodium arsenite results in increased abundance of Arsenic] which results in decreased expression of GLI1 mRNA (PMID 35378173, 38310360)
- [Arsenic co-treated with Fluorides] results in decreased activity of GPT protein (PMID 37482551)
- [Arsenic co-treated with Fluorides] results in increased activity of GPT protein (PMID 38676876)
- [Cadmium co-treated with Arsenic co-treated with Mercury co-treated with Diclofenac co-treated with flumequine] results in increased expression of GPT protein (PMID 38945390)
- Glutathione inhibits the reaction [[sodium arsenite results in increased abundance of Arsenic] which results in increased activity of GPT protein] (PMID 36689145)
- Metformin inhibits the reaction [[sodium arsenate results in increased abundance of Arsenic] which results in increased expression of GPT protein] (PMID 37759824)
- Resveratrol inhibits the reaction [[sodium arsenate results in increased abundance of Arsenic] which results in increased expression of GPT protein] (PMID 37759824)
- [sodium arsenate results in increased abundance of Arsenic] which results in increased expression of GPT protein (PMID 37759824)
- [sodium arsenite results in increased abundance of Arsenic] which results in increased activity of GPT protein (PMID 36689145)
- Sodium Selenite inhibits the reaction [[Cadmium co-treated with Arsenic co-treated with Mercury co-treated with Diclofenac co-treated with flumequine] results in increased expression of GPT protein] (PMID 38945390)
